Participants:
- 13-cis-retinol: CHEBI:45479; formula C20H30O, charge 0; SMILES CC1=C(/C=C/C(C)=C/C=C/C(C)=C\CO)C(C)(C)CCC1
- NAD(+) [NAD(1−)]: CHEBI:57540; formula C21H26N7O14P2, charge -1; SMILES NC(=O)c1ccc[n+]([C@@H]2O[C@H](COP(=O)([O-])OP(=O)([O-])OC[C@H]3O[C@@H](n4cnc5c(N)ncnc54)[C@H](O)[C@@H]3O)[C@@H](O)[C@H]2O)c1
- 13-cis-retinal: CHEBI:45487; formula C20H28O, charge 0; SMILES CC1=C(/C=C/C(C)=C/C=C/C(C)=C\C=O)C(C)(C)CCC1
- NADH [NADH(2−)]: CHEBI:57945; formula C21H27N7O14P2, charge -2; SMILES NC(=O)C1=CN([C@@H]2O[C@H](COP(=O)([O-])OP(=O)([O-])OC[C@H]3O[C@@H](n4cnc5c(N)ncnc54)[C@H](O)[C@@H]3O)[C@@H](O)[C@H]2O)C=CC1
- H(+) [hydron]: CHEBI:15378; formula H, charge 1; SMILES [H+]
Reaction SMILES (left to right): CC1=C(/C=C/C(C)=C/C=C/C(C)=C\CO)C(C)(C)CCC1.NC(=O)C1=CC=C[N+]([C@@H]2O[C@H](COP(=O)([O-])OP(=O)([O-])OC[C@H]3O[C@@H](N4C=NC5=C4N=CN=C5N)[C@H](O)[C@@H]3O)[C@@H](O)[C@H]2O)=C1>>[H]C(=O)/C=C(C)\C=C\C=C(C)\C=C\C1=C(C)CCCC1(C)C.NC(=O)C1=CN([C@@H]2O[C@H](COP(=O)([O-])OP(=O)([O-])OC[C@H]3O[C@@H](N4C=NC5=C4N=CN=C5N)[C@H](O)[C@@H]3O)[C@@H](O)[C@H]2O)C=CC1.[H+]
Status: approved, chemically balanced.

Enzymes curated in Swiss-Prot (6 proteins, 4 organisms):
- Bos taurus (Bovine): RDH5, Retinol dehydrogenase 5 (Q27979; experimental; PMID:7544779, PMID:9654122)
- Homo sapiens (Human): RDH16, Retinol dehydrogenase 16 (O75452; experimental; PMID:9677409); RDH5, Retinol dehydrogenase 5 (Q92781; experimental; PMID:9931293)
- Mus musculus (Mouse): Rdh16, Retinol dehydrogenase 16 (O54909; by similarity); Rdh5, Retinol dehydrogenase 5 (O55240; experimental; PMID:10588954)
- Rattus norvegicus (Rat): Rdh16, Retinol dehydrogenase 16 (P50170; by similarity)

Literature: PMID:9115228, PMID:10588954, PMID:9654122, PMID:9677409

These participants make up RHEA:42056: 13-cis-retinol + NAD(+) = 13-cis-retinal + NADH + H(+)
Gene Ontology function: GO:0004022 alcohol dehydrogenase (NAD+) activity
Cross-references: MetaCyc RXN-12577
Specific form of: a primary alcohol + NAD(+) = an aldehyde + NADH + H(+) (RHEA:10736)
